A pathway in Rattus norvegicus.

How the pathway is wired (the order is not curated; it follows the arrows of the diagram):
1. PI3K -> Nfe2l2
2. PI3K -> Cebpb
3. Nfe2l2 -> Nfe2l2 (stimulated by 6-HITC; dashed line)
4. Cebpb -> Cebpb (dashed line)
5. Jtv1 (Aimp2) -> Nfe2l2
6. Prkca -> Nfe2l2
7. Mapk8 -> Nfe2l2
8. Ephb2 -> Nfe2l2
9. Curcumin -| Nfe2l2:Keap1 complex
10. Nfe2l2:Keap1 complex -> Keap1 (dashed line)
11. Nfe2l2:Keap1 complex -> Nfe2l2 (dashed line)
12. Caffeic acid phenethyl ester -| Nfe2l2:Keap1 complex
13. Sulforaphane -| Nfe2l2:Keap1 complex
14. S-P; T-P (Nfe2l2:Maf complex) -> GSTA2
15. S-P; T-P (Nfe2l2:Maf complex) -> Nqo1
16. S-P; T-P (Nfe2l2:Maf complex) -> Gclc
17. S-P; T-P (Nfe2l2:Maf complex) -> Gclm
18. S-P; T-P (Nfe2l2:Maf complex) -> Hmox1

Members (13): Prkca, Mapk8, Aimp2, Cebpb, Nfe2l2, Keap1, Gclc, Hmox1, Maf, Ephb2, Gsta2, Nqo1, Gclm

Compounds: Sulforaphane, 6-HITC, Caffeic acid phenethyl ester, Curcumin

This is the pathway: Transcriptional activation by Nfe2l2 in response to phytochemicals
Organism: Rattus norvegicus. WikiPathways WP1280.
This pathway was inferred from Homo sapiens pathway WP3(r29720)] with a 88% conversion rate.
Classified as: nuclear factor, erythroid 2 like 2 signaling pathway

Based on Surh, 2003, figure 4.

Diagram labels: Nucleus
Notes on components:
- 6-HITC: Full name: 6-(Methylsulfinyl)hexylisothiocyanate, or Japanese horseradish wasabi
References:
- Surh YJ (2003) Cancer chemoprevention with dietary phytochemicals. Nat Rev Cancer. PMID 14570043